Pathway figure: Occurrence of MYD88L265P and CD79B mutations in diffuse large b cell lymphoma with bone marrow infiltration: A case report
Paper: Occurrence of MYD88L265P and CD79B mutations in diffuse large b cell lymphoma with bone marrow infiltration: A case report. Wen-Ye Huang, et al. World J Clin Cases. 2022 Aug 6;10(22):7994-8002. PMC9372833, F5
Automatic matches of the figure's words to Homo sapiens gene names (unchecked): LPL, MYD88, IRAK4, IRAK1, TRAF6, CARD11, MALT1, BCL10, IGL, TG, IGH, LYN, SYK, CD79A, CD79B, BTK, MTOR

Caption: Nuclear factor-κB activation through the classical pathway is a hallmark of the ABC diffuse large B cell lymphoma subtype. MYD88 is an adapter protein that couples TIR-containing receptors, regulating downstream signaling circuits, including the nuclear factor (NF)-κB. MYD88 coordinates the IRAK family kinases into a helical signaling complex through the interaction with the IRAK kinase. Phosphorylation of IRAK1 by IRAK4 will allow for the recruitment of the ubiquitin ligase TRAF6 and the activation of the downstream pathways. The mutation in MYD88L265P forms a stable, phosphorylated form of IRAK1, which upregulates gene expression signatures of NF-κB. The BCR consists of IgL and IgH chains that are noncovalently coupled to the CD79B (Ig-β) and CD79A (Ig-α) subunits, which regulate BCR surface trafficking, internalization, and expression. Upon antigen encounter, the BCR, CD79A and CD79B transmit signals to multiple downstream signaling pathways. Once BTK is recruited to the BCR signaling complex, LYN or SYK can phosphorylate and activate BTK. In turn activate PKCβ, leading to phosphorylation of CARD11 and activation of NF-κB. CBM complex, a signaling hub consisting of CARD11, BCL10, MALT1, and other proteins, which is required for the activation of classical NF-κB pathway in lymphocytes.
